EC 3.2.1.202: endo-chitodextinase (BRENDA)
Reaction: Hydrolysis of chitodextrins, releasing N,N'-diacetylchitobiose and small amounts of N,N',N''-triacetylchitotriose
Class: Hydrolases > Glycosylases > Glycosidases, i.e. enzymes that hydrolyse O- and S-glycosyl compounds
Synonyms: chitodextrinase, Endo I, endoI, endolytic chitodextrinase, periplasmic chitodextrinase
MetaCyc pathways: chitin degradation II (Vibrio)

Protein:
- endo I (P96156); Vibrio furnissii, Vibrio furnissii UniProt [Bassler 1991, Keyhani 1996]

Substrates and products:
- chitodextrinase cleaves soluble oligomers, but not chitin, to the di- and trisaccharides; Vibrio furnissii [Bassler 1991]
- the enzyme converts chitin oligosaccharides to GlcNAc and (GlcNAc)2. No substrates: chitin, glucosamine oligosaccharides, glycoproteins, and glycopeptides containing (GlcNAc)2; Vibrio furnissii, Vibrio furnissii UniProt [Keyhani 1996]
- 4-methylumbelliferyl beta-D-N,N'-diacetylchitobioside + H2O -> 4-methylumbelliferone + N,N'-diacetylchitobiose; Vibrio furnissii [Bassler 1991]
- 4-nitrophenyl beta-D-N,N'-diacetylchitobioside + H2O -> 4-nitrophenol + N,N'-diacetylchitobiose; Vibrio furnissii, Vibrio furnissii UniProt [Bassler 1991, Keyhani 1996]
- chitooligosaccharide + H2O -> N,N'-diacetylchitobiose + N,N',N''-triacetylchitotriose + ?; Vibrio furnissii [Bassler 1991]
- N,N',N'',N''',N'''',N'''''-hexaacetylchitohexaose + H2O -> 2 N,N',N''-triacetylchitotriose; Vibrio furnissii, Vibrio furnissii UniProt [Keyhani 1996]
- N,N',N'',N''',N''''-pentaacetylchitopentaose + H2O -> N,N'-diacetylchitobiose + N,N',N''-triacetylchitotriose; Vibrio furnissii, Vibrio furnissii UniProt [Keyhani 1996]
- N,N',N'',N'''-tetraacetylchitotetraose + H2O -> 2 N,N'-diacetylchitobiose; Vibrio furnissii, Vibrio furnissii UniProt [Keyhani 1996]

Metals and ions:
- Mg2+ (2 mM, 20-25% stimulation); Vibrio furnissii [Keyhani 1996]
- NaCl (activity remains relatively constant over the range 50-250 mM NaCl (pH 7.0), but decreases significantly below and above these concentrations); Vibrio furnissii [Keyhani 1996]

Inhibitors (-):
- not affected by 5 mM EDTA or EGTA, nor by the addition of up to 5mM Ca2+ or Zn2+; Vibrio furnissii [Keyhani 1996]
- 2-acetamido-2-deoxy-beta-D-glucopyranosyl-(1->4)-2-acetamido-2-deoxy-beta-D-glucopyranosyl-(1->4)-2-acetamido-2-deoxy-beta-D-glucopyranose; Vibrio furnissii [Keyhani 1996]
- 4-nitrophenyl beta-D-N,N',N''-triacetylchitotrioside; Vibrio furnissii [Keyhani 1996]
- 4-nitrophenyl beta-D-N-acetylglucosamine; Vibrio furnissii [Keyhani 1996]
- Hg2+ (5 mM, 25% loss of activity); Vibrio furnissii [Keyhani 1996]
- KCl (10-30% decrease in activity); Vibrio furnissii [Keyhani 1996]
- N,N',N'',N''',N'''',N'''''-hexacetylchitohexaose; Vibrio furnissii [Keyhani 1996]
- N,N',N'',N''',N''''-pentacetylchitopentaose; Vibrio furnissii [Keyhani 1996]
- N,N',N'',N'''-tetraacetylchitotetraose; Vibrio furnissii [Keyhani 1996]
- N,N'-diacetylchitobiose; Vibrio furnissii [Keyhani 1996]
- NaCl (activity remains relatively constant over the range 50-250 mM NaCl (pH 7.0), but decreases significantly below and above these concentrations); Vibrio furnissii [Keyhani 1996]

Ki:
- 0.077 mM for N,N',N'',N''',N'''',N'''''-hexacetylchitohexaose (pH 7.5, 37°C); Vibrio furnissii [Keyhani 1996]
- 0.088 mM for N,N',N'',N''',N''''-pentacetylchitopentaose (pH 7.5, 37°C); Vibrio furnissii [Keyhani 1996]
- 0.09 mM for N,N',N'',N'''-tetraacetylchitotetraose (pH 7.5, 37°C); Vibrio furnissii [Keyhani 1996]
- 0.22 mM for 4-nitrophenyl beta-D-N,N',N''-triacetylchitotrioside (pH 7.5, 37°C); Vibrio furnissii [Keyhani 1996]
- 0.57 mM for 2-acetamido-2-deoxy-beta-D-glucopyranosyl-(1->4)-2-acetamido-2-deoxy-beta-D-glucopyranosyl-(1->4)-2-acetamido-2-deoxy-beta-D-glucopyranose (pH 7.5, 37°C); Vibrio furnissii [Keyhani 1996]
- 0.65 mM for 4-nitrophenyl beta-D-N-acetylglucosamine (pH 7.5, 37°C); Vibrio furnissii [Keyhani 1996]
- 1.025 mM for N,N'-diacetylchitobiose (pH 7.5, 37°C); Vibrio furnissii [Keyhani 1996]

KM:
- 0.066 mM for 4-nitrophenyl beta-D-N,N'-diacetylchitobioside (pH 7.4, 25°C); Vibrio furnissii [Bassler 1991]

Specific activity:
- 325 µmol/min/mg (substrate 4-nitrophenyl beta-D-N,N'-diacetylchitobioside, pH 7.5, 37°C); Vibrio furnissii [Keyhani 1996]

Expression:
- up-regulated (expression is induced by N,N'-diacetylchitobiose); Vibrio furnissii [Bassler 1991]

Localisation:
- periplasm; Vibrio furnissii [Keyhani 1996]

Post-translational modification:
- proteolytic modification (srquence contains an N-terminal 31 amino acids signal peptide); Vibrio furnissii [Keyhani 1996]

Subunits:
- monomer (1 * 112380, calculated, 1 * 120000, SDS-PAGE); Vibrio furnissii [Keyhani 1996]

Molecular weight:
- 112690 Da; Vibrio furnissii [Keyhani 1996]

pH optimum:
- 6.5-7; Vibrio furnissii [Keyhani 1996]

pH range:
- 7.5 (58-70% of maximum activity); Vibrio furnissii [Keyhani 1996]

Temperature optimum:
- 35-37 °C; Vibrio furnissii [Keyhani 1996]

Thermal stability:
- 52 °C (15 min, complete inactivation); Vibrio furnissii [Keyhani 1996]

Cloning:
- expression in Escherichia coli; Vibrio furnissii [Bassler 1991]

Names used:
- chitodextrinase; Vibrio furnissii [Bassler 1991]
- Endo I; Vibrio furnissii [Bassler 1991]
- endoI; Vibrio furnissii [Keyhani 1996]

References:
[Bassler 1991] Bassler, B.; Yu, C.; Lee, Y.; Roseman, S. Chitin utilization by marine bacteria: Degradation and catabolism of chitin oligosaccharides by Vibrio furnissii (1991), J. Biol. Chem., 266, 24276-24286.
[Keyhani 1996] Keyhani, N.; Roseman, S. The chitin catabolic cascade in the marine bacterium Vibrio furnissii: Molecular cloning, isolation, and characterization of a periplasmic chitodextrinase (1996), J. Biol. Chem., 271, 33414-33424.